MKRN1: pathway-derived functional interactions
Reactome functional interaction network. Organism: Homo sapiens.

MKRN1 acts on [catalysis] PTEN, RPS27A, UBA52, UBB, UBC.
MKRN1 is acted on by [catalysis] AKT1.